Reaction: SGFRK(DNP)-NH2 (MNXM1137571) + ABZ-QTSITSAVLQ (MNXM1137580) = ABZ-QTSITSAVLQSGFRK(DNP)-NH2 (MNXM1137581) + H2O (WATER)
Not balanced or not checked.

The same reaction in each source database:
- SABIO-RK: H2O + ABZ-QTSITSAVLQSGFRK(DNP)-NH2 = SGFRK(DNP)-NH2 + ABZ-QTSITSAVLQ

Names: SARS coronavirus main proteinase
EC numbers: 3.4.22.69 (SARS coronavirus main proteinase)
Source identifiers: SABIO-RK 15941
MetaNetX MNXR195301
